A KEGG ortholog group

Reactions catalysed
* Butanoyl-CoA + FAD <=> FADH2 + Crotonoyl-CoA (R01175)
* Palmitoyl-CoA + FAD <=> trans-Hexadec-2-enoyl-CoA + FADH2 (R01279)
* 2-Methylpropanoyl-CoA + Acceptor <=> 2-Methylprop-2-enoyl-CoA + Reduced acceptor (R02661)
* (S)-2-Methylbutanoyl-CoA + Acceptor <=> 2-Methylbut-2-enoyl-CoA + Reduced acceptor (R03172)
* Octanoyl-CoA + FAD <=> trans-Oct-2-enoyl-CoA + FADH2 (R03777)
* Lauroyl-CoA + FAD <=> 2-trans-Dodecenoyl-CoA + FADH2 (R03857)
* Tetradecanoyl-CoA + FAD <=> trans-Tetradec-2-enoyl-CoA + FADH2 (R03990)
* 3-Methylbutanoyl-CoA + FAD <=> 3-Methylcrotonyl-CoA + FADH2 (R04095)
* Hexanoyl-CoA + FAD <=> trans-Hex-2-enoyl-CoA + FADH2 (R04751)
* Decanoyl-CoA + FAD <=> trans-Dec-2-enoyl-CoA + FADH2 (R04754)
* Propanoyl-CoA + FAD <=> FADH2 + Propenoyl-CoA (R00924)

Pathways
* Fatty acid degradation (map00071)
* Valine, leucine and isoleucine degradation (map00280)
* Metabolic pathways (map01100)
* Biosynthesis of secondary metabolites (map01110)
* Fatty acid metabolism (map01212)
* PPAR signaling pathway (map03320)
* Alcoholic liver disease (map04936)

Modules
* Leucine degradation, leucine => acetoacetate + acetyl-CoA (M00036)
* beta-Oxidation (M00087)

Diseases
* MCAD deficiency (H00488)
* Disorders of mitochondrial fatty-acid oxidation (H00525)
* Secondary hyperammonemia (H01400)

Functional classification
* Enzymes > 1. Oxidoreductases > 1.3  Acting on the CH-CH group of donors > 1.3.8  With a flavin as acceptor > 1.3.8.7  medium-chain acyl-CoA dehydrogenase

The ortholog described above: acyl-CoA dehydrogenase
KEGG ortholog K00249
Symbol: ACADM, acd
EC: 1.3.8.7

Genes in model organisms
* Homo sapiens (human): ACADM
* Mus musculus (house mouse): Acadm
* Drosophila melanogaster (fruit fly): Mcad
* Caenorhabditis elegans (nematode): acdh-8, acdh-10, acdh-7
* Arabidopsis thaliana (thale cress): IBR3
* Rattus norvegicus (rat): Acadm
* Danio rerio (zebrafish): acadm
* Oryza sativa japonica (Japanese rice): 4344267
* Mycobacterium tuberculosis H37Rv: fadE1, fadE2, fadE4, fadE13, fadE23
* Pseudomonas aeruginosa PAO1: PA0879, PA1535, PA2550, PA3593, PA4979, PA4994

Cross-references
* COG: COG1960
* GO: 0003995

References
* Kim JJ et al. Crystal structures of medium-chain acyl-CoA dehydrogenase from pig liver mitochondria with and without substrate. Proc Natl Acad Sci U S A 90:7523-7 (1993) PMID:8356049
* Toogood HS et al. Extensive domain motion and electron transfer in the human electron transferring flavoprotein.medium chain Acyl-CoA dehydrogenase complex. J Biol Chem 279:32904-12 (2004) doi:10.1074/jbc.M404884200
* Kelly DP et al. Nucleotide sequence of medium-chain acyl-CoA dehydrogenase mRNA and its expression in enzyme-deficient human tissue. Proc Natl Acad Sci U S A 84:4068-72 (1987) PMID:3035565
* Bross P et al. Characterization of wild-type and an active site mutant of human medium chain acyl-CoA dehydrogenase after expression in Escherichia coli. J Biol Chem 265:7116-9 (1990) PMID:1970566
